Regulon: SO4705 regulon
Species: Shewanella frigidimarina NCIMB 400
Database: RegPrecise 3
Regulator family: XRE
Regulator locus tag: Sfri_3903
Regulog: SO4705 - Shewanellaceae
Regulator type: Transcription factor
Regulation mode: repressor
Size: 2 genes in 2 operons
Method: comparative genomics reconstruction; positions are relative to the first gene's start codon

Regulated operons:
- SO4706. Site: TTGTttgtAAAAATAgcaTAGACTAaAA at -111 (score 4.8). Genes: SO4706 (Sfri_3904): Malate synthase-related protein.
- SO4705. Site: TTtTAGTCTAtgcTATTTTTacaaACAA at -64 (score 4.8). Genes: SO4705 (Sfri_3903): transcriptional regulator, XRE family.
